Tetrahydrofolate biosynthesis in Helicobacter pylori (strain ATCC 700392 / 26695) (Campylobacter pylori)

Class: Cofactor biosynthesis

Sub-pathway: 2-amino-4-hydroxy-6-hydroxymethyl-7,8-dihydropteridine diphosphate from 7,8-dihydroneopterin triphosphate
Step 4 of 4: 2-amino-4-hydroxy-6-hydroxymethyldihydropteridine pyrophosphokinase, gene folK (HP_1036), UniProt O25680, EC 2.7.6.3
  6-hydroxymethyl-7,8-dihydropterin + ATP = (7,8-dihydropterin-6-yl)methyl diphosphate + AMP + H(+) [RHEA:11412]
  Evidence for the pathway: by similarity

Sub-pathway: 7,8-dihydrofolate from 2-amino-4-hydroxy-6-hydroxymethyl-7,8-dihydropteridine diphosphate and 4-aminobenzoate
Step 1 of 2: Bifunctional dihydropteroate synthase/dihydropteroate reductase, gene folP (C694_06360), UniProt O25830, EC 1.5.8.-, 2.5.1.15
  (7,8-dihydropterin-6-yl)methyl diphosphate + 4-aminobenzoate = 7,8-dihydropteroate + diphosphate [RHEA:19949] PMID:17416665
  (6S)-5,6,7,8-tetrahydropteroate + NAD(+) = 7,8-dihydropteroate + NADH + H(+) [RHEA:45744] PMID:17416665
  Cofactors: FAD, FMN, Mg(2+)
  Function: Bifunctional enzyme that catalyzes the formation of dihydropteroate, the immediate precursor of folic acid and the reduction of dihydropteroate to tetrahydropteroate.
